One subsystem of Published model iRS605_fixed, a genome-scale metabolic model of an organism that the file does not name: 1 reaction.
The model file names no subsystems; reactions are grouped by the subsystem or pathway that their identifiers have in BiGG, VMH, KEGG or MetaCyc, so a group may be only a fragment of its pathway.

- L-Arginine [extracellular space] + ATP [cytosol] + H2O [cytosol] => ADP [cytosol] + L-Arginine [cytosol] + H+ [cytosol] + Phosphate [cytosol]. L-arginine transport via ABC system (EC 3.6.3.21), no gene assigned.

Subsystem: ATP-driven transport